Target: ITGA3+ITGB1
Organism: Homo sapiens
Identifier: complex of P05556_P26006

Regulation collected from pathway and interaction resources:
THBS1 (Thrombospondin-1) acts on ITGA3+ITGB1 [CellChatDB, CellPhoneDB, Cellinker; PMID 10196234, 12909644, 14699013, 15292271]
THBS2 (Thrombospondin-2) acts on ITGA3+ITGB1 [CellChatDB, Cellinker; PMID 12909644, 14699013, 15292271]
CSPG4 (Chondroitin sulfate proteoglycan 4) acts on ITGA3+ITGB1 [CellChatDB, CellPhoneDB, ICELLNET; PMID 30213051, 11278606]
FN1 (Fibronectin) acts on ITGA3+ITGB1 [CellChatDB, CellPhoneDB, Cellinker, ICELLNET; PMID 9733622, 33731188]
TGFBI (Transforming growth factor-beta-induced protein ig-h3) activates ITGA3+ITGB1 [SIGNOR; PMID 10906123, 26387839]
ADAM9 (Disintegrin and metalloproteinase domain-containing protein 9) acts on ITGA3+ITGB1 [ICELLNET; PMID 15361064]
COMP (Cartilage oligomeric matrix protein) acts on ITGA3+ITGB1 [CellChatDB, Cellinker; PMID 20019333]
DOK1 (Docking protein 1) inhibits ITGA3+ITGB1 [SIGNOR; PMID 19118207]
ITGB1BP1 (Integrin beta-1-binding protein 1) inhibits ITGA3+ITGB1 [SIGNOR; PMID 19118207]
JAM2 (Junctional adhesion molecule B) acts on ITGA3+ITGB1 [CellChatDB, Cellinker; PMID 12070135]
LAMA3+LAMB3+LAMC2 complex activates ITGA3+ITGB1 [SIGNOR; PMID 2032285]
LAMC2 (Laminin subunit gamma-2) acts on ITGA3+ITGB1 [CellChatDB, HPMR; PMID 10842354]
RELN (Reelin) acts on ITGA3+ITGB1 [CellChatDB, HPMR; PMID 10939329]
TIMP2 (Metalloproteinase inhibitor 2) acts on ITGA3+ITGB1 [ICELLNET; PMID 12887919]
TLN1 (Talin-1) activates ITGA3+ITGB1 [SIGNOR; PMID 19118207]
Signalling regulators without a cited paper, each acts on ITGA3+ITGB1: COL1A1, COL1A2, COL2A1, COL4A1, COL4A2, COL4A3, COL4A4, COL4A5, COL4A6, COL6A1, COL6A2, COL6A3, COL6A5, COL6A6, COL9A1, COL9A2, COL9A3, LAMA1, LAMA2, LAMA4, LAMA5, LAMB1, LAMB2, LAMB3, LAMC1, LAMC3, THBS3, THBS4 [CellChatDB]; LAMA3 [CellChatDB, CellPhoneDB]

Intercellular roles and location: adhesion, cell adhesion, cell surface, cell surface ligand, extracellular, matrix adhesion, plasma membrane, plasma membrane transmembrane, receptor, transmembrane